MNXR156061: Enoyl-CoA hydratase (14:4(2E,7Z,10Z,13Z))

Reaction: 3-hydroxy-(7Z,10Z,13Z)-tetradecatrienoyl-CoA = (2E,7Z,10Z,13Z)-tetradecatetraenoyl-CoA + H2O
Not balanced or not checked.
Compounds:
- 3-hydroxy-(7Z,10Z,13Z)-tetradecatrienoyl-CoA (MNXM1091840; biggM:3htd71013coa)
- (2E,7Z,10Z,13Z)-tetradecatetraenoyl-CoA (MNXM1094253; biggM:td271013coa)
- H2O (WATER; mnx:WATER), H2O, charge 0, SMILES [H]O[H]

The same reaction in each source database:
- BiGG ECH144_2E7Z10Z13Z_m (Enoyl-CoA hydratase (14:4(2E,7Z,10Z,13Z))): 3-hydroxy-(7Z,10Z,13Z)-tetradecatrienoyl-CoA = H2O H2O + (2E,7Z,10Z,13Z)-tetradecatetraenoyl-CoA
